MICOS complex
Mus musculus, MitoCarta3.0 (Rath et al. 2021, PMID:33174596)

Parent terms: is a Cristae formation

Members (7):
- Chchd6 (coiled-coil-helix-coiled-coil-helix domain containing 6): (inner membrane)
- Micos10 (mitochondrial contact site and cristae organizing system subunit 10): (inner membrane)
- Apoo (apolipoprotein O): (inner membrane)
- Chchd3 (coiled-coil-helix-coiled-coil-helix domain containing 3): (inner membrane)
- Micos13 (mitochondrial contact site and cristae organizing system subunit 13): (inner membrane)
- Immt (inner membrane protein, mitochondrial): (inner membrane)
- Apool (apolipoprotein O-like): (inner membrane)
